Pathway figure: NAD+ homeostasis in renal health and disease
Paper: NAD+ homeostasis in renal health and disease. Kenneth M. Ralto, et al. Nat Rev Nephrol. 2020;16(2):99-111. PMC7223841, F2
Text mining of the figure suggests these Homo sapiens genes: QPRT, NAPRT, NNT, NAMPT

Caption: Dietary nutrients are converted to nicotinamide adenine dinucleotide (NAD+) through discrete endogenous biosynthetic routes. The de novo pathway converts tryptophan to NAD+ via a series of enzymatic steps. Indoleamine-2,3-dioxygenase (IDO) is a rate-limiting enzyme that catalyses the first step in this pathway, the conversion of tryptophan to N-formylkynurenine (not shown). Quinolinate phosphoribosyltransferase (QPRT) catalyses the conversion of quinolinic acid to nicotinate mononucleotide (NAMN). This bottleneck step commits the pathway to NAD+synthesis. The Preiss–Handler pathway converts the acid form of vitamin B3, nicotinic acid (also known as niacin), to NAMN. This conversion is catalysed by nicotinate phosphoribosyltransferase (NAPRT). NAMN is converted to NAD+ by the sequential action of nicotinamide mononucleotide adenylyl transferases (NMNATs) and NAD synthetase (NADSYN). The salvage pathway converts the base analogue of vitamin B3, nicotinamide (Nam; also known as niacinamide), to NAD+ via the rate-limiting enzyme Nam phosphoribosyltransferase (NAMPT). Nam mononucleotide (NMN) is a measurable intermediate in this pathway that can also be obtained through supplements and synthesized from the dietary precursor nicotinamide riboside. The salvage pathway is so named because NAD+ is ‘reclaimed’ from the Nam product of enzymes that consume NAD+ to generate ADP-ribose (ADPR) or cyclic ADPR (cADPR). NAD+ is converted to NAD+ phosphate (NADP+) by NAD+ kinases (NADKs). Hydride transfer from NADH to NADP+ by nicotinamide nucleotide transhydrogenase (NNT) also generates NADPH. NRKs, nicotinamide riboside kinases.
